Pathway figure: Vitamin C physiology: the known and the unknown and Goldilocks
Paper: Vitamin C physiology: the known and the unknown and Goldilocks. Sebastian J Padayatty, et al. Oral Dis. ;22(6):463-493. PMC4959991, F1

Caption: Ascorbic acid metabolism and halogenated analogues of ascorbic acid. Vitamin C (ascorbic acid) under physiological conditions is >99% in the form of ascorbate anion (shown in bold)(). It can sequentially donate two electrons from the double bond between carbons two and three. Loss of the first electron (oxidation) produces the free radical ascorbate radical (semidehydroascorbic acid). Some reactive free radicals produced by biological processes can be harmful because of their highly reactive nature. These can be reduced by ascorbic acid but in the process ascorbic acid is itself is converted (oxidized) into ascorbate radical. Ascorbate radical has a half-life of 10−3 seconds to several minutes, depending on the presence of oxygen and metals. Under physiologic conditions, ascorbate radical is comparatively unreactive compared to other free radicals. Ascorbate radical can be reduced back to vitamin C. Alternately, it can lose a second electron (oxidized) to form dehydroascorbic acid. Thus, because vitamin C loses electrons, it acts as an antioxidant or free radical scavenger ().Dehydroascorbic acid is also unstable with a half-life of several minutes (). While dehydroascorbic acid exists in different forms, the dominant form in vivo is likely to be a hydrated hemiketal (, ). Dehydroascorbic acid undergoes hydrolysis, with irreversible ring rupture to form 2, 3–diketogulonic acid, whose metabolic products include oxalate, threonate, and possibly xylose, xylonic acid, and lynxonic acid (). Oxalic acid is the clinically significant metabolic product in humans (bold). In some animals, products of vitamin C catabolism may enter the pentose phosphate pathway or other pathways of carbohydrate metabolism (). Dehydroascorbic acid may be reduced back sequentially to ascorbate radical and ascorbic acid by glutathione or directly to ascorbic acid by enzyme dependent mechanisms (). Under suitable conditions (millimolar concentrations of ascorbic acid, presence of metal ions), hydrogen peroxide may be formed. Analogues of vitamin C have been synthesized by replacing the OH group at carbon 6 with bromine or iodine. These halogenated analogues of vitamin C (shown in box) can be oxidized to bromo dehydroascorbic acid and iodo dehydroascorbic acid respectively. However, oxidized halogen ascorbate analogues cannot form a cyclized hydrated hemiketal (). Note that many of the reactions above have been shown only in vitro or in animals and not under physiological conditions in vivo or in humans. From (). Modified and reproduced with permission of Analytical Biochemistry.
